Class: enzyme

Ligands:
- compound 14 [PMID: 23634668] (inhibitor, inhibition, selective; pEC50 7.0; human; PMID 23634668)

Target: Methionyl aminopeptidase 1
Family: M24: Methionyl aminopeptidase
Genes: human METAP1; mouse Metap1; rat Metap1